Type: protein
Organism: Homo sapiens

Curated causal relations that act on it:
dexamethasone (chemical) increases the expression of [this protein] (indirect).
  Evidence (PMID 8099704; Mus musculus): GS transcripts were measured by laser densitometry and normalized to actin, and GS specific activity was also determined. Following a single injection of dexamethasone (0.5 mg/kg), lung GS activity increased by 40% at 4 hours and by 75% at 8 hours. The dexamethasone-mediated increase in GS activity was associated with a marked increase in GS mRNA levels, which preceded the increase in enzyme activity by approximately 2 hours.

Regulated entity: GLUL
Identifier: P15104
Protein name: Glutamine synthetase